# High-throughput cluster 395
Organism: Saccharomyces cerevisiae S288C
Source: YHTP2008, clusters from affinity purification and mass spectrometry

Subunits:
1. SSK1
2. SSK2